6-azacytidine
Homo sapiens, Comparative Toxicogenomics Database, MeSH C040881

6-azacytidine affects the activity of protein:
- TP53 (PMID 35435491)
